UMP biosynthesis via de novo pathway in Burkholderia cenocepacia (strain HI2424)

Class: Pyrimidine metabolism

Sub-pathway: (S)-dihydroorotate from bicarbonate
Step 2 of 3: Aspartate carbamoyltransferase catalytic subunit, gene pyrB (Bcen2424_0867), UniProt A0K543, EC 2.1.3.2
  carbamoyl phosphate + L-aspartate = N-carbamoyl-L-aspartate + phosphate + H(+) [RHEA:20013]
  Evidence for the pathway: by sequence model

Sub-pathway: orotate from (S)-dihydroorotate (quinone route)
Step 1 of 1: Dihydroorotate dehydrogenase (quinone), gene pyrD (Bcen2424_1554), UniProt A0K729, EC 1.3.5.2
  (S)-dihydroorotate + a quinone = orotate + a quinol [RHEA:30187]
  Cofactors: FMN
  Location: Cell membrane; Peripheral membrane protein
  Evidence for the pathway: by sequence model
